Glutathione biosynthesis in Escherichia coli O157:H7

Class: Sulfur metabolism

Sub-pathway: glutathione from L-cysteine and L-glutamate
Step 1 of 2: Glutamate--cysteine ligase, gene gshA (Z3989), UniProt Q8X900, EC 6.3.2.2
  L-cysteine + L-glutamate + ATP = gamma-L-glutamyl-L-cysteine + ADP + phosphate + H(+) [RHEA:13285]
  Evidence for the pathway: by sequence model
Step 2 of 2: Glutathione synthetase, gene gshB (Z4292), UniProt P58578, EC 6.3.2.3
  gamma-L-glutamyl-L-cysteine + glycine + ATP = glutathione + ADP + phosphate + H(+) [RHEA:13557]
  Cofactors: Mg(2+), Mn(2+)
  Evidence for the pathway: by sequence model
